# Aortic Valve Disease 1
Organism: Homo sapiens
Source: DisGeNet, disease

Members (4):
- GATA5, NKX2-5, NOTCH1, SMAD6